Glycine, serine, alanine, and threonine metabolism in an organism that the file does not name
Subsystem of Published model iPP668, a genome-scale metabolic model of an organism that the file does not name. It holds 3 reactions.
The model file names no subsystems; reactions are grouped by the subsystem or pathway that their identifiers have in BiGG, VMH, KEGG or MetaCyc, so a group may be only a fragment of its pathway.

1. ASPKi
   asp-L + atp → 4pasp + adp  (cytoplasm)

2. THRA2i
   athr-L → acald + gly  (cytoplasm)

3. THRAi
   thr-L → acald + gly  (cytoplasm)